Organism: Homo sapiens

Regulation collected from pathway and interaction resources:
CSNK2A1 (Casein kinase II subunit alpha) acts on [this gene product] [Kinexus, phosphoELM; PMID 17242355, 9688543]
AKT1 (RAC-alpha serine/threonine-protein kinase) acts on [this gene product] [HPRD, PhosphoPoint; PMID 15016818]
MYC (Myc proto-oncogene protein) inhibits [this gene product] [SPIKE; PMID 17093053]
PRKCD (Protein kinase C delta type) acts on [this gene product] [HPRD, PhosphoPoint; PMID 11959144]
PTEN (Phosphatidylinositol 3,4,5-trisphosphate 3-phosphatase and dual-specificity protein phosphatase PTEN) activates [this gene product] [SIGNOR; PMID 18482992]
Signalling regulators without a cited paper, each activates [this gene product]: CNR1 [Wang]
Signalling regulators without a cited paper, each inhibits [this gene product]: STX1A [Wang]
Phosphorylation at Ser375 by CSNK2A1 [KEA; PMID 9688543]
Phosphorylation at Ser377 by CSNK2A1 [KEA; PMID 17242355, 9688543]
Binding partners, no direction known: CACNA1A [HPRD, Wang; PMID 15728831]; CACNA1B [HPRD, Wang; PMID 15728831]; CACNA1C [HPRD, Wang; PMID 15728831]; CTNNB1 [HPRD, MPPI; PMID 10644691]; DVL1 [HPRD, MPPI; PMID 10644691]; DVL2 [HPRD, MPPI, SPIKE; PMID 10644691, 16713569]; DVL3 [HPRD, MPPI; PMID 10644691]; HSPB1 [HINT, Lit-BM-17; PMID 25277244, 21988832]; [this gene product] [HINT, NetPath; PMID 29602904, 16751101]

Intercellular roles and location: intracellular
SIGNOR pathways: P38 Signaling
NetPath pathways: Transforming growth factor beta (TGF-beta) receptor
SignaLink pathways: Receptor tyrosine kinase; TGF

Target: PPM1A
Identifier: P35813
Protein name: Protein phosphatase 1A